EC 3.2.1.184: UDP-N,N'-diacetylbacillosamine 2-epimerase (hydrolysing) (BRENDA)
Reaction: UDP-N,N'-diacetylbacillosamine + H2O = UDP + 2,4-diacetamido-2,4,6-trideoxy-D-mannopyranose
Class: Hydrolases > Glycosylases > Glycosidases, i.e. enzymes that hydrolyse O- and S-glycosyl compounds
Synonyms: Cj1328, LeG, neuC, UDP-Bac2Ac4Ac 2-epimerase, UDP-N-acetylglucosamine 2-epimerase
MetaCyc pathways: CMP-legionaminate biosynthesis II

Protein:
- Legionella pneumophila, Campylobacter jejuni [Glaze 2008, Schoenhofen 2009]

Reaction and mechanism:
- UDP-N,N'-diacetylbacillosamine + H2O = UDP + 2,4-diacetamido-2,4,6-trideoxy-D-mannopyranose (the reaction proceeds with an inversion of stereochemistry at C-2 and retention of stereochemistry at C-1. Evidence of the cleavage of the C-1-O bond and the C-2-H bond supports an elimination/hydration mechanism similar to that of NeuC in sialic acid bisoynthesis); Legionella pneumophila [Glaze 2008]

Substrates and products:
- when UDP-GlcNAc is incubated with the enzyme, no product formation is observed; Legionella pneumophila [Glaze 2008]
- GDP-2,4-diacetamido-2,4,6-trideoxy-alpha-D-glucose + H2O -> ? (enzyme performs C2-epimerization resulting in NDP removal. Enzyme does not react with UDP-2,4-diacetamido-2,4,6-trideoxy-alpha-D-glucose, but when the quantity of LegG is 10fold increased within this reaction, UDP removal is observed); Campylobacter jejuni, Campylobacter jejuni 11168 [Schoenhofen 2009]
- UDP-N,N'-diacetylbacillosamine + H2O -> 2,4-diacetamido-2,4,6-trideoxymannose + UDP; Legionella pneumophila [Glaze 2008]

KM:
- 0.0365 mM for UDP-N,N'-diacetylbacillosamine (pH 7.5, 37°C); Legionella pneumophila [Glaze 2008]

kcat:
- 59.1 s-1 for UDP-N,N'-diacetylbacillosamine (pH 7.5, 37°C); Legionella pneumophila [Glaze 2008]

pH optimum:
- 7.5 (assay at); Legionella pneumophila [Glaze 2008]

Temperature optimum:
- 37 °C (assay at); Legionella pneumophila [Glaze 2008]

Cloning:
- expressed as a His-tagged fusion protein; Campylobacter jejuni [Schoenhofen 2009]
- overexpressed in Escherichia coli as a His-tagged fusion protein; Legionella pneumophila [Glaze 2008]

Purification:
- using Ni-NTA chromatography; Legionella pneumophila, Campylobacter jejuni [Glaze 2008, Schoenhofen 2009]

Names used:
- Cj1328; Campylobacter jejuni [Schoenhofen 2009]
- LeG; Campylobacter jejuni [Schoenhofen 2009]
- neuC; Legionella pneumophila, Campylobacter jejuni [Glaze 2008, Schoenhofen 2009]
- UDP-N-acetylglucosamine 2-epimerase; Legionella pneumophila, Campylobacter jejuni [Glaze 2008, Schoenhofen 2009]

References:
[Glaze 2008] Glaze, P.A.; Watson, D.C.; Young, N.M.; Tanner, M.E. Biosynthesis of CMP-N,N-diacetyllegionaminic acid from UDP-N,N-diacetylbacillosamine in Legionella pneumophila (2008), Biochemistry, 47, 3272-3282.
[Schoenhofen 2009] Schoenhofen, I.; Vinogradov, E.; Whitfield, D.; Brisson, J.; Logan, S. The CMP-legionaminic acid pathway in Campylobacter: Biosynthesis involving novel GDP-linked precursors (2009), Glycobiology, 19, 715-725.